ESR2-AR complex
Homo sapiens, CORUM

Estradiol stimulates the formation of the ESR2-AR complex.

Synonyms: ERbeta-AR complex
Functions: nucleus; regulation of DNA-templated transcription; response to estradiol; cellular response to hormone stimulus; response to testosterone
Disease: The sex determing region Y-box 4 (SOX4) gene is a critical developmental transcriptional factor that is overexpressed in prostate cancer. Estradiol up-regulates SOX4 expression in the absence of androgen through the formation of a protein complex between ERbeta (ESR2) and the androgen receptor (AR).
Drugs: Using luciferase reporter gene experiments in HEK293 cells, it was shown that (the non-FDA approved drug) dihydrotestosterone (DHT) inhibits transcription activity of the ESR2-AR complex (PMID: 26015225). Using luciferase reporter gene experiments in HEK293 cells, it was shown that estradiol (E2) increases transcription activity of the ESR2-AR complex (PMID: 26015225).
Cell line: LNCaP cells
Purification: coimmunoprecipitation; chromatin immunoprecipitation assay; fluorescence microscopy
Reference: PMID 26015225

Subunits (2):
- AR (androgen receptor): Androgen receptor
- ESR2 (estrogen receptor 2): Estrogen receptor beta
